A drug group

Class
- Antidiabetic agent
- DG02044  Hypoglycemic agent

Name of this drug group: SGLT2 inhibitor
KEGG drug group DG01794

Members
- Dapagliflozin
- D08897  Dapagliflozin (JAN/USAN/INN)  <JP>
- D09763  Dapagliflozin propanediol (USAN); Dapagliflozin propylene glycolate hydrate (JAN)  <JP/US>
- D09592  Canagliflozin (USAN/INN); Canagliflozin hydrate (JAN)  <JP/US>
- D10459  Empagliflozin (JAN/USAN/INN)  <JP/US>
- Ertugliflozin
- D10313  Ertugliflozin (USAN/INN)
- D11043  Ertugliflozin pidolate  <US>
- Ipragliflozin
- D10196  Ipragliflozin (INN)
- D10200  Ipragliflozin L-proline (JAN)  <JP>
- D10669  Sotagliflozin (USAN/INN)  <US>
- D10195  Luseogliflozin hydrate (JAN)  <JP>
- D10865  Bexagliflozin (USAN)  <US>
- D13015  Enavogliflozin (INN)
- D09978  Tofogliflozin (USAN); Tofogliflozin hydrate (JAN)  <JP>
- D06641  Sergliflozin etabonate (USAN)
- D10055  Remogliflozin etabonate (USAN/INN)

Comment
- ATC code: A10BK
